D-cellotetraono-1,5-lactone (cpd38375) in ModelSEED biochemistry

formula C24H40O21, charge 0; SMILES O=C1O[C@H](CO)[C@@H](O[C@@H]2O[C@H](CO)[C@@H](O[C@@H]3O[C@H](CO)[C@@H](O[C@@H]4O[C@H](CO)[C@@H](O)[C@H](O)[C@H]4O)[C@H](O)[C@H]3O)[C@H](O)[C@H]2O)[C@H](O)[C@H]1O; InChIKey FAUZEDDJHGPBJZ-HGEKWHHESA-N

Synonyms: beta-D-glucopyranosyl-(1->4)-beta-D-glucopyranosyl-(1->4)-beta-D-glucopyranosyl-(1->4)-D-glucono-1,5-lactone

ChEBI 143172

Formed in:
- O2 + Cellotetraose => H2O2 + D-cellotetraono-1,5-lactone (rxn54703)
Consumed in:
- H2O + D-cellotetraono-1,5-lactone <=> H+ + D-cellotetraonate (rxn54712)